One subsystem of iCN718, a genome-scale metabolic model of Acinetobacter baumannii AYE: 2 reactions and 2 genes.

1. H2O transport via diffusion
   H2O [extracellular space] ⇌ H2O [cytosol]
   Rhea 29668, 29669; MetaNetX MNXR98641

2. Ammonia reversible transport
   Ammonium [extracellular space] ⇌ Ammonium [cytosol]
   Genes: ABAYE_RS04225 or ABAYE_RS17655
   Rhea 28749, 28748; MetaNetX MNXR101950

Genes: ABAYE_RS04225, ABAYE_RS17655

Subsystem: Transport, Extracellular